# TSPO
Organism: Homo sapiens

Complexes listed under this subunit:
- HT_DM_Cluster147: TSPO, SSR1, RAB8A, RAB10, TSPO2, AGTRAP, RAB8B [Compleat; PMID 22036573]